MNXR200854: reaction in the MetaNetX namespace

Reaction: asnovolin A + 2-oxoglutarate + 2 O2 = fumigatonoid A + CO2 + succinate
Mass and charge balanced.

The same reaction in each source database:
- Rhea 67096: asnovolin A + 2-oxoglutarate + 2 O2 = fumigatonoid A + succinate + CO2
